Regulon: S15 regulon
Species: Shewanella woodyi ATCC 51908
Database: RegPrecise 3
Biological process: Ribosome biogenesis
Regulator family: RF00114
Regulog: S15 - Shewanellaceae
Regulator type: RNA regulatory element
Size: 1 genes in 1 operons
Method: comparative genomics reconstruction; positions are relative to the first gene's start codon

Regulated operons:
- rpsO. Element: TCGCTTTAGCTGAGT... at -61 (score 90.6). Genes: rpsO (Swoo_3558): SSU ribosomal protein S15p (S13e).
